T cells at work: How post‐transcriptional mechanisms control T cell homeostasis and activation
T cells at work: How post‐transcriptional mechanisms control T cell homeostasis and activation. Anouk P. Jurgens, et al. Eur J Immunol. 2021 Sep;51(9):2178-2187. PMC8457102, F2

Gene expression regulation in T cells at steady state. Quiescent (naive and memory) T cells receive tonic signals through the TCR, S1RP1 and IL‐7R and IL‐15R cytokine receptors (1). These signals are critical for maintenance and homeostasis and for de novo transcription in quiescent T cells (2). The fate of preformed mRNA (3) in quiescent T cells is determined via post‐transcriptional mechanisms. Long 3’UTR in mRNA contains binding sites for RBPs, critical drivers of post‐transcriptional regulation. To keep quiescent T cells at bay, RBPs mediate mRNA decay and translational block. Conversely, tonic signaling engages PI3K‐AKT pathway and mTOR, which drives translation of proteins necessary for maintaining T cell quiescence and their preparedness for activation (4). The turnover rate of the proteins involved in T cell quiescence is high so that depletion of these proteins can occur immediately after activation. T cell receptor (TCR); Sphingosine‐1‐Phosphate Receptor 1 (S1PR1); Interleukin‐7 receptor (IL‐7R); Interleukin‐15 receptor (IL‐15R); 3’untranslated region (3’UTR); RNA binding proteins (RBPs); mammalian target of rapamycin (mTOR)
